Pathway figure: Biosynthetic pathways of IgA1 O-glycosylation
Paper: Aberrant Glycosylation of the IgA1 molecule in IgA Nephropathy. Jan Novak, et al. Semin Nephrol. ;38(5):461-476. PMC7170174, Figure 3
Text mining of the figure suggests these Homo sapiens genes: THRA, THRB, C1GALT1, C1GALT1C1

Caption: O-glycans are synthesized in a step-wise manner, beginning with the attachment of N-acetylgalactosamine (GalNAc) to the oxygen atom of serine (Ser) or threonine (Thr) that is catalyzed by GalNAc-transferases. This step can be followed by addition of galactose (Gal) (catalyzed by C1GalT1; chaperone Cosmc is required for production of active C1GalT1 enzyme). Sialic acid (N-acetylneuraminic acid) can be added to each glycan by different enzymes, ST3Gal-1 for sialylation of Gal and ST6GalNAc-II for sialylation of GalNAc. Sialylation of terminal GalNAc (i.e., without Gal) prevents subsequent addition of Gal. Pathway is proposed based on published primary data and reviews ,,,,,–. Color coding is per Symbol Nomenclature for Glycans: yellow-filled square, GalNAc; yellow-filled circle, Gal; purple-filled diamond, N-acetylneuraminic acid.
